# Indinavir
KEGG drug group DG00654

[Class]
* Antiviral
* DG03107  Anti-HIV agent
* DG01647  HIV protease inhibitor
* Metabolizing enzyme substrate
* DG01633  CYP3A/CYP3A4 substrate
* DG02913  CYP3A4 substrate
* Metabolizing enzyme inhibitor
* DG02852  CYP3A/CYP3A4 inhibitor
* DG01522  CYP3A4 inhibitor

[Members]
* C07051  Indinavir
* D03833  Indinavir (USAN)
* D00897  Indinavir sulfate (USP)
* D02861  Indinavir sulfate ethanolate (JAN)

[Comment]
* ATC code: J05AE02
